Pathway figure: Ingenuity Pathway Analysis (IPA) of differentially expressed genes between 24 DSS and 56 uncomplicated dengue patients
Paper: The Early Whole-Blood Transcriptional Signature of Dengue Virus and Features Associated with Progression to Dengue Shock Syndrome in Vietnamese Children and Young Adults   . Long Truong Hoang, et al. J Virol. 2010 Dec;84(24):12982-12994. PMC3004338, F4
Automatic matches of the figure's words to Homo sapiens gene names (unchecked): SELPLG, SERPINB13, SERPINB1, RBM4, INCA1, RNASE3, TFPI, STAR, TEF, SERPINA3, LCAT

Caption: Ingenuity Pathway Analysis (IPA) of differentially expressed genes between 24 DSS and 56 uncomplicated dengue patients. Twenty-one differentially expressed transcripts were analyzed using IPA. The following two significant networks were identified: cancer, cell cycle, and cell-mediated immune response (network 1, score of 31) (A) and antigen presentation, cell-mediated immune response, and humoral immune response (network 2, score of 21) (B). The lines between genes represent known interactions, with solid lines representing direct interactions and dashed lines representing indirect interactions. Differentially expressed genes are highlighted in red, and genes identified by IPA are not highlighted. The high scores associated with these networks indicate they were highly unlikely to be formed by chance.
